Relations of Homo sapiens CCND1 in PhosphoSitePlus, through Pathway Commons

CCND1 has its phosphorylation controlled by CHUK [PMID 10766840, 11751903, 15735756, 16103118, 16153639, 16504004 and 22 more]; DYRK1A [PMID 10766840, 11751903, 15735756, 16103118, 16153639, 16504004 and 22 more]; DYRK1B [PMID 10766840, 16504004, 17046823]; GSK3B [PMID 10766840, 11751903, 15735756, 16103118, 16153639, 16504004 and 22 more]; PRKACA [PMID 8058338].
CCND1 has its state changed by DYRK1A [PMID 10766840, 11751903, 15735756, 16103118, 16153639, 16504004 and 22 more].